RHEA:19893: phosphooxymethylpyrimidine kinase

Enzyme classification: EC 2.7.4.7, phosphooxymethylpyrimidine kinase
Equation: 4-amino-2-methyl-5-(phosphooxymethyl)pyrimidine + ATP = 4-amino-2-methyl-5-(diphosphooxymethyl)pyrimidine + ADP
Left side:
- 4-amino-2-methyl-5-(phosphooxymethyl)pyrimidine [4-amino-2-methyl-5-phosphonatooxymethylpyrimidine(2−)]: CHEBI:58354; formula C6H8N3O4P, charge -2; SMILES Cc1ncc(COP(=O)([O-])[O-])c(N)n1
- ATP [ATP(4−)]: CHEBI:30616; formula C10H12N5O13P3, charge -4; SMILES Nc1ncnc2c1ncn2[C@@H]1O[C@H](COP(=O)([O-])OP(=O)([O-])OP(=O)([O-])[O-])[C@@H](O)[C@H]1O
Right side:
- 4-amino-2-methyl-5-(diphosphooxymethyl)pyrimidine [4-amino-2-methyl-5-diphosphonatooxymethylpyrimidine(3−)]: CHEBI:57841; formula C6H8N3O7P2, charge -3; SMILES Cc1ncc(COP(=O)([O-])OP(=O)([O-])[O-])c(N)n1
- ADP [ADP(3−)]: CHEBI:456216; formula C10H12N5O10P2, charge -3; SMILES Nc1ncnc2c1ncn2[C@@H]1O[C@H](COP(=O)([O-])OP(=O)([O-])[O-])[C@@H](O)[C@H]1O
Reaction SMILES (left to right): CC1=NC=C(COP(=O)([O-])[O-])C(N)=N1.NC1=NC=NC2=C1N=CN2[C@@H]1O[C@H](COP(=O)([O-])OP(=O)([O-])OP(=O)([O-])[O-])[C@@H](O)[C@H]1O>>CC1=NC(N)=C(COP(=O)([O-])OP(=O)([O-])[O-])C=N1.NC1=NC=NC2=C1N=CN2[C@@H]1O[C@H](COP(=O)([O-])OP(=O)([O-])[O-])[C@@H](O)[C@H]1O
Status: approved, chemically balanced.
Gene Ontology function: GO:0008972 phosphomethylpyrimidine kinase activity
Cross-references: EcoCyc PYRIMSYN3-RXN; MetaCyc PYRIMSYN3-RXN; KEGG R04509

Enzymes curated in Swiss-Prot (29 proteins, 26 organisms):
- Bacillus subtilis (strain 168): thiD, Hydroxymethylpyrimidine/phosphomethylpyrimidine kinase (O31620; experimental; PMID:14973012)
- Escherichia coli (strain K12): thiD, Hydroxymethylpyrimidine/phosphomethylpyrimidine kinase (P76422; experimental; PMID:10075431)
- Saccharomyces cerevisiae (strain ATCC 204508 / S288c) (Baker's yeast): THI20, Hydroxymethylpyrimidine/phosphomethylpyrimidine kinase THI20 (Q08224; physiological direction left-to-right; experimental; PMID:15967475); THI21, Hydroxymethylpyrimidine/phosphomethylpyrimidine kinase THI21 (Q08975; curator inference)
- Aquifex aeolicus (strain VF5): thiD, Hydroxymethylpyrimidine/phosphomethylpyrimidine kinase (O67772; by similarity)
- Corynebacterium efficiens (strain DSM 44549 / YS-314 / AJ 12310 / JCM 11189 / NBRC 100395): thiED, Thiamine biosynthesis multifunctional protein ThiED (Q8FTH8; by similarity)
- Corynebacterium glutamicum (strain ATCC 13032 / DSM 20300 / JCM 1318 / BCRC 11384 / CCUG 27702 / LMG 3730 / NBRC 12168 / NCIMB 10025 / NRRL B-2784 / 534): theD, Thiamine biosynthesis multifunctional protein ThiED (Q8NQH1; by similarity)
- Geobacter sulfurreducens (strain ATCC 51573 / DSM 12127 / PCA): thiDE, Thiamine biosynthesis bifunctional protein ThiED (P61422; by similarity)
- Haemophilus influenzae (strain ATCC 51907 / DSM 11121 / KW20 / Rd): thiD, Hydroxymethylpyrimidine/phosphomethylpyrimidine kinase (P44697; by similarity)
- Helicobacter pylori (strain ATCC 700392 / 26695) (Campylobacter pylori): thiD, Hydroxymethylpyrimidine/phosphomethylpyrimidine kinase (O25515; by similarity)
- Helicobacter pylori (strain J99 / ATCC 700824) (Campylobacter pylori J99): thiD, Hydroxymethylpyrimidine/phosphomethylpyrimidine kinase (Q9ZL00; by similarity)
- Methanocaldococcus jannaschii (strain ATCC 43067 / DSM 2661 / JAL-1 / JCM 10045 / NBRC 100440) (Methanococcus jannaschii): thiDN, Bifunctional thiamine biosynthesis protein ThiDN (Q57688; by similarity)
- Mycobacterium bovis (strain ATCC BAA-935 / AF2122/97): thiD, Hydroxymethylpyrimidine/phosphomethylpyrimidine kinase (P66914; by similarity)
- Mycobacterium leprae (strain TN): thiD, Hydroxymethylpyrimidine/phosphomethylpyrimidine kinase (Q9ZBL1; by similarity)
- Mycobacterium tuberculosis (strain ATCC 25618 / H37Rv): thiD, Hydroxymethylpyrimidine/phosphomethylpyrimidine kinase (P9WG77; by similarity)
- Mycobacterium tuberculosis (strain CDC 1551 / Oshkosh): thiD, Hydroxymethylpyrimidine/phosphomethylpyrimidine kinase (P9WG76; by similarity)
- Rhizobium meliloti (strain 1021) (Ensifer meliloti) (Sinorhizobium meliloti): thiD, Hydroxymethylpyrimidine/phosphomethylpyrimidine kinase (P56904; by similarity)
- Salmonella typhimurium (strain LT2 / SGSC1412 / ATCC 700720): thiD, Hydroxymethylpyrimidine/phosphomethylpyrimidine kinase (P55882; by similarity)
- Schizosaccharomyces pombe (strain 972 / ATCC 24843) (Fission yeast): SPBP8B7.17c, Putative hydroxymethylpyrimidine/phosphomethylpyrimidine kinase 1 (O94265; by similarity); SPBP8B7.18c, Putative hydroxymethylpyrimidine/phosphomethylpyrimidine kinase 2 (O94266; by similarity); SPCC18B5.05c, Putative hydroxymethylpyrimidine/phosphomethylpyrimidine kinase C18B5.05c (Q9USL6; by similarity)
- Staphylococcus aureus (strain MRSA252): thiD, Hydroxymethylpyrimidine/phosphomethylpyrimidine kinase (Q6GEY2; by similarity)
- Staphylococcus aureus (strain MSSA476): thiD, Hydroxymethylpyrimidine/phosphomethylpyrimidine kinase (Q6G7L7; by similarity)
- Staphylococcus aureus (strain MW2): thiD, Hydroxymethylpyrimidine/phosphomethylpyrimidine kinase (Q8NVH3; by similarity)
- Staphylococcus aureus (strain Mu50 / ATCC 700699): thiD, Hydroxymethylpyrimidine/phosphomethylpyrimidine kinase (P66915; by similarity)
- Staphylococcus aureus (strain N315): thiD, Hydroxymethylpyrimidine/phosphomethylpyrimidine kinase (P99124; by similarity)
- Streptomyces coelicolor (strain ATCC BAA-471 / A3(2) / M145): thiD, Hydroxymethylpyrimidine/phosphomethylpyrimidine kinase (Q9ZBR6; by similarity)
- Synechococcus elongatus (strain ATCC 33912 / PCC 7942 / FACHB-805) (Anacystis nidulans R2): thiD, Hydroxymethylpyrimidine/phosphomethylpyrimidine kinase (O85786; by similarity)
- Thermotoga maritima (strain ATCC 43589 / DSM 3109 / JCM 10099 / NBRC 100826 / MSB8): thiDN, Bifunctional thiamine biosynthesis protein ThiDN (Q9WZP7; by similarity)

Literature: PMID:10075431, PMID:14973012
